IlvY regulon
Shewanella halifaxensis HAW-EB4, RegPrecise 3

Biological process: Branched-chain amino acid biosynthesis
Effector: Acetohydroxybutyrate; 2-Acetolactate
Regulator family: LysR
Regulator locus tag: Shal_3946
Regulog: IlvY - Shewanellaceae
Regulator type: Transcription factor
Regulation mode: activator (repressor)
Size: 2 genes in 2 operons
Method: comparative genomics reconstruction; positions are relative to the first gene's start codon

Regulated operons:
- ilvC. Sites: ATTGCAAAAAACGCAAC at -138 (score 5); ATATCATTTTAAGCAAT at -107 (score 4.9). Genes: ilvC (Shal_3945): Ketol-acid reductoisomerase (EC 1.1.1.86).
- ilvY. Sites: ATTGCTTAAAATGATAT at -93 (score 4.9); GTTGCGTTTTTTGCAAT at -62 (score 5). Genes: ilvY (Shal_3946): HTH-type transcriptional regulator IlvY.
